KRT40: innate immunity interactions
Curated in InnateDB. Organism: Homo sapiens.

- AES interacts with KRT40 (physical association). two hybrid, PMID 25416956
- ALDH3B1 interacts with KRT40 (physical association). two hybrid, PMID 25416956
- AQP1 interacts with KRT40 (physical association). two hybrid, PMID 25416956
- AQP5 interacts with KRT40 (physical association). two hybrid, PMID 25416956
- BARD1 interacts with KRT40 (physical association). two hybrid, PMID 25416956
- BYSL interacts with KRT40 (physical association). two hybrid, PMID 25416956
- FASLG interacts with KRT40 (physical association). two hybrid, PMID 25416956
- ZFHX3 interacts with KRT40 (physical association). two hybrid, PMID 25416956